Organism: Homo sapiens
Source: HPMR, subsubclass

Members (5):
- MC1R, MC2R, MC3R, MC4R, MC5R

Category: Melanocortin/ACTH/MSH